Relations of Homo sapiens COL18A1-AS2 in Comparative Toxicogenomics Database, through Pathway Commons

COL18A1-AS2 is affected by aflatoxin B1 [PMID 30157460]; benzo[a]pyrene [PMID 30157460]; benzo[e]pyrene [PMID 30157460]; methapyrilene [PMID 30157460].